Inhibition, NADH-ubiquinone oxidoreductase  (complex I) leads to Increase, Mitochondrial dysfunction (part 2 of 2)
KE 177: In intact LUHMES exposed in glucose medium, OCR was reduced with 20 µM fenpyroximate (only 2 biological replicates of a single concentration). MMP, as measured via TMRE, was affected at 26 µM and ATP content at 13-15 µM. : In galactose-containing medium, MMP was affected at 0.2 nM, and ATP was affected at 0.7 nM. These values correspond to a shift of 10.000 fold.
Only one study investigated the effect of fenpyroximate on K177 in SH-SY5Y cels. MMP (measured via rhodamine123) was affected at 0.79 µM.
KE | cell type | assay | exposure | effect level | effect conc | reference | notes
KE 887 | LUHMES (proliferating) | complex inhibition (C1) | immediate | 25% | 50 µM (single conc) | Delp 2019, Supp Item 5 | 1
KE 887 | LUHMES (proliferating) | complex inhibition (C1) | immediate | 25% | 50 µM (single conc) | Delp 2021, Figure S8 | 1
KE 887 | LUHMES (proliferating) | complex inhibition (C1) | immediate | 25% | 50 µM (single conc) | Tebby 2022, Table S3 | 1
KE 887 | HepG2 | complex inhibition (C1) | immediate | EC50 | 0.019 µM | van der Stel 2020, Figure 4 + Table 2 | 1
KE 177 | LUHMES DoD3 | OCR | immediate | 25% | 20 µM | Delp 2021, Fig 8A | 2
KE 177 | LUHMES DoD3 | MMP (TMRE) (+Glc) | DoD2-DoD3 (24h) | EC25 | 26 µM | Alimohammadi 2023, Fig 13 + S2 |
KE 177 | LUHMES DoD3 | MMP (TMRE) (+Gal) | DoD2-DoD3 (24h) | EC25 | 0.0002 µM | Alimohammadi 2023, Fig 13 + S2 |
KE 177 | LUHMES DoD3 | intracellular ATP content | DoD2-DoD3 (24h) | EC25 | 12.59 µM | Delp 2021, FigS7 +Fig 4 |
KE 177 | LUHMES DoD3 | intracellular ATP content (+Glc) | DoD2-DoD3 (24h) | EC25 | 15 µM | Alimohammadi 2023, Fig 13 + S2 |
KE 177 | LUHMES DoD3 | intracellular ATP content (+Gal) | DoD2-DoD3 (24h) | EC25 | 0.0007 µM | Alimohammadi 2023, Fig 13 + S2 |
KE 177 | SH-SY5Y DoD7 | MMP (Rhodamine 123) | DoD6-DoD7 (24h) | EC25 | 0.79 µM | Delp 2021, Fig 7 |
Pyrimidifen
KE 887: Four studies conducted in two cell lines (HepG2, LUHMES) measured inhibition of c1 immediately after treatment of cells with pyrimidifen. All three studies in LUHMES cells were conducted with proliferating LUHMES at a single, high concentration (50 µM), which inhibited OCR by about 80%. In HepG2, c1 was inhibited at low nanomolar concentrations (EC50 = 7 nM). Of note, all experiments were conducted in permeabilized cells.
KE 177: Only two studies measured KE2 in LUHMES cells: At a concentration of 12.5 uM, pyrimidifen reduced OCR by 75% in intact cells. Of note, this study consisted of only two biological replicates at a single chemical concentration. ATP levels were affected at 20 uM when cells were exposed to pyrimidifen for 24 h.
KE | cell type | assay | exposure | effect level | effect conc | reference | notes
KE 887 | LUHMES (proliferating) | complex inhibition (C1) | immediate | 25% | 50µM (single conc) | Delp 2019, Supp Item 5 | 1
KE 887 | LUHMES (proliferating) | complex inhibition (C1) | immediate | 25% | 50µM (single conc) | Delp 2021, Figure S8 | 1
KE 887 | LUHMES (proliferating) | complex inhibition (C1) | immediate | 25% | 50µM (single conc) | Tebby 2022, Table S3 | 1
KE 887 | HepG2 | complex inhibition (C1) | immediate | EC50 | 0.007 µM | van der Stel 2020, Figure 4 + Table 2 | 1
KE 177 | LUHMES | OCR | immediate | 25% | 12.5 µM | Delp 2021, Figure 8ABC | 2
KE 177 | LUHMES DoD3 | intracellular ATP content | DoD2-DoD3 (24h) | EC25 | 20 µM | Delp 2021, Fig S7 + 4 |
KE 177 | SH-SY5Y | MMP (Rhodamine 123) | DoD6-DoD7 (24h) | EC25 | 0.79 µM | Delp 2021, Figure 7 |
1 Permeabilized cells.
2 Only n=2
Tebufenpyrad
KE 887: Five studies conducted in two cell lines (HepG2, LUHMES) measured inhibition of c1 immediately after treatment of cells with tebufenpyrad. Three studies in proliferating LUHMES cells were conducted only at a single, high concentration (10 and 100 µM). Mitochondrial respiration was inhibited by 75% or more. For concentration-response, only one biological replicate was performed in LUHMES cells (EC25 = 40 nM). In HepG2 cells, the EC50 was considerably higher, at 5.5 uM. Of note, all experiments were conducted in permeabilized cells.
KE 177: There is strong evidence for tebufenpyrad decreasing OCR also in unpermeabilized (intact) LUHMES cells. This decrease was observed in both, glucose medium and galactose medium conditions. Only one study performed the experiment in concentration-response (EC25 = 45 nM), but the number of biological and technical replicates was unclear.
Glucose: In glucose medium, MMP was affected at 48 uM, and ATP content between 13 – 38 uM. Galactose: In galactose medium, MMP was affected at 6 nM and ATP content between 6-10 nM.
Only one study measured the effect of tebufenpyrad on KE 177 in SH-SY5Y cells. MMP was affected at 3.2 uM
1 Permeabilized cells.
2 Only n=2
3 Number of biological replicates unclear
4only one biological replicate
-Not endorsed

Uncertainties and inconsistencies:
Some studies suggest that rotenone may have effects other than CI inhibition, and it has been claimed that rotenone induces microtubule disruption, rather than ETC CI inhibition (Feng, 2006; Ren et al., 2005). Some studies suggested that there was no evidence for significant change in mitochondrial CI function in PD patients' brains (Jenner et al., 1992). It is still unclear whether the site of superoxide production in CI inhibited mitochondria is CI itself or not (Singer and Ramsay, 1994).
- Revision of AOP3 (Project: NP/EFSA/PREV/2024/02):
Uncertainty | Impact | Reason
KE 887 measured in permeabilised cells | | Permeabilisation provides direct access for the tested compounds and substrates to the mitochondria and respiratory chain components. The physicochemical properties of the tested compound may reduce its ability to permeate the plasma membrane of intact cells, thus reducing or preventing its uptake.
Lack of data for some endpoints in galactose condition | High | In vitro cell models in general are characterized by an unphysiological reliance on glycolysis. In the presence of glucose any KE is influenced by the contribution of oxidative phosphorylation in addition to glycolisis to meet the cellular need for ATP. Thus, the KEs are influenced by the glycolisis rate. Glucose concentrations in culture medium higher than the physiological level enhances cellular resistance to mitochondrial dysfunction. Application of galactose instead of glucose in the medium allows a shift towards mitochondrial ATP generation. Even under these conditions, glycolysis significantly contributes to ATP production.
Use of HepG2 concentration response curves related to the measurement of oxygen consumption upon inhibition of cIII as a surrogate to represent inhibition of cIII in LUHMES cells, due to the lack of concentration response data for LUHMES cells | Low | It is assumed that since the exposure is acute and in permeabilized cells, the test chemical would have immediate access to the mitochondria. Other mechanisms such as transport into the cells, ADME considerations or an indirect effect via other signaling pathways were considered negligible under these assay conditions. It should be noted that OCR was measured in the presence of glucose, which introduces an influence from the glycolitic rate. This factor may differ between hepatocytes and neurons.
KE 177 - no concentration-response data for OCR in LUHMES | High | Increase the uncertainty in the concordance concentration response relationship across the KEs
Methodological limits | Medium-low | • For some assays and chemicals, only two biological replicates were performed (instead of 3), therefore results should be considered with caution. • Different assays have a different effect concentration (i.e. EC25 and EC50). Occasionally, also the same assay can have different effect levels depending on the publication, which reduces overall comparability. However, in most cases the EC25 and EC50 are within a factor of 3 of each other, thus limiting the uncertainty.
- Not endorsed

Quantitative understanding:
Based on the available data, the threshold effect seen in brain mitochondria indicates that modest CI inhibition (~ 25-50% decrease in activity) may not directly impact ATP levels or Δψm. Indeed, low levels of CI inhibition produces an oxidative stress without any significant changes in mitochondrial respiration (Betarbet et al., 2000; Greenamyre et al., 2001) or causes not significant changes in ATP levels (Sherer et al., 2003). In particular, in rotenone-infused animals (2.0 mg/kg per day for 2 days), [3H] dihydrorotenone binding to CI in brain was reduced by about 73%. Based on this degree of binding inhibition, the rotenone concentration in brain was estimated to be between 20−30 nM. Complexes II and IV were unchanged by rotenone infusion (Betarbet et al., 2000).
However, such defects have long-term deleterious effects. It is well documented that that there is a site of electron leak upstream of the rotenone binding site in CI (i.e., on the ‘NADH side’ of the complex) (Hensley et al., 1998) leading to the superoxide (O2-) and followed up by H2O2 production by CI (Greenamyre et al., 2001). The relative role of each ETC complex in forming superoxide differs by tissue; however CI is a major source of O2- in the brain (Halliwell, 2007).
Thus, a low inhibition of CI activity that is insufficient to affect cell respiration may lead to mitochondrial damage and chronic up-regulation of ROS production. Therefore, it is suggested that rotenone that binds to CI with an affinity of 10-20 nM induces toxicity not by bioenergetics effects but rather via accumulative oxidative stress. Sustained oxidative stress leads to decrease levels of reduced glutathione; activation of superoxide dismutase (SOD) (scavenger of O2-), catalase and indeed, treatments with antioxidants reduce the oxidative stress-induced damage. Such data are abounded in the existing literature based both on in vivo and in vitro studies and a few examples are described in the Empirical support for linkage.
The selective CI defects (other complexes were unaffected) (Schapira et al., 1990a) and induced mitochondrial damage followed by oxidative stress is also described in PD patients brains as documented by: (a) reduced glutathione levels (Jenner at al., 1992); (b) increased content of 8-oxo-deoxyguanine, a marker of oxidatively damaged nucleic acids (Alam et al., 1997; Mecocci et al., 1993); (c) increased level of malondialdehyde (marker of lipid peroxidation) (Navarro et al., 2009); (d) increased cholesterol lipid hydroperoxide (Dexter et al., 1994); (e) increased protein oxidation measured e.g. by elevated levels of methionine sulfoxide formation or protein carbonyl content (Alam et al., 1997). These studies in human brain present a semiquantitataive evaluation of the oxidative stress, as there is no data showing KER between the various degrees of CI inhibition and mitochondrial damage (ROS production) and the parameters described above. However, these studies clearly confirmed that oxidative stress in PD patient brain is increased as shown by the measured biomarkers (Sanders and Greenamyre, 2013).
In in vitro and in in vivo animal studies there are some data showing the quantitative relationship between the oxidative stress produced by inhibition of CI and mitochondrial damage measured by the same assays, as described in human studies, and a few examples of such experiments are discussed below. The quantitative evaluation of the causative relationship between the CI inhibition (KE up) induced by rotenone (4 hr exposure) and mitochondrial dysfunction (KE down) measured in human-chimpanzee isolated mitochondria (xenomitochondrial cybrids; HXC) by a decreased cell respiration and Δψm, increased ROS production and lipid peroxidation showed linear, time- and concentration-dependent effects (below Fig.1 from Barrientos and Moraes, 1999).
Fig.1. A dose- and time-dependent effect of CI inhibition by rotenone on (A) reactive oxygen species production (ROS), (B) Lipid peroxidation and (C) mitochondrial membrane potential (Δψm) studied in the human osteosarcoma-derived cell line (143B) or using a genetic model (40% CI inhibited in HXC lines) (for further information see Barrientos and Moraes, 1999).
- The endogenous respiration was inhibited in a dose-dependent manner but showed different inhibition kinetics. Only when CI was inhibited by 35-40% (< 5 nM rotenone), cell respiration started decreasing (a threshold for inhibition for cell respiration triggered by rotenone). Between 40 and 60% of CI inhibition (5-10 nM), cell respiration decreased linearly until 30% of the normal rate. Increasing concentrations of rotenone produced further but slower decrease in CI activity and cell respiration. 100% CI inhibition was achieved with 100 nM rotenone but the cells still maintained a cell respiration rate (through complex II), approximately 20% and the rate of ROS production increased by a maximum of 20-25% (4 hr treatment). ROS production was saturated at 100 nM rotenone but an initial effect was observed already at 1-5 nM (Barrientos and Moraes, 1999). Inhibition of CI activity triggered decrease of cell respiration by different concentrations of rotenone and resulted in mitochondrial damage measured not only by ROS production, but also by lipid peroxidation and decreased Δψm. Inhibition of CI by 25, 50, 75 and 100 % decreased cell respiration by 5, 20, 53, 81 %, increased ROS production by 48, 81, 157, 216%, increased lipid peroxidation by 8, 27, 45, 55 % and decreased Δψm by 6, 13, 20, and 37% respectively (approximately).
Similar studies were also performed using different types of neuronal cells.
- Hoglinger and colleagues, by using DA neurones derived from the rat (embryonic day 15.5) ventral mesencephalon, showed that CI inhibition by rotenone at 30 nM, (or MPP+ 3 µM) for 24 hr decreased ATP levels (by > 80%) within the first 6 hr, and neuronal cell death within 24 hr. When residual ATP levels remained above 20%, there was no or little neuronal loss, suggesting that 20% of normal ATP level was the minimum compatible with neuronal survival. Rotenone (and MPP+) increased ROS (≥ 40% over control levels) already at low concentrations that were subtoxic or only moderately toxic (i.e., 10-30 nM for rotenone, 10-30 µM for MPP+) (Fig. 2) (Hoglinger et al., 2003).
Fig. 2. ATP levels, ROS production and neuronal surviving cells in mesencephalic cultures treated with CI inhibitors (rotenone and MPP+) (from Hoglinger et al., 2003, Fig. 4a-b)
- Shamoto-Nagai and colleagues showed that 25 or 50 nM rotenone decreased ATP levels over time. In particular, the intracellular ATP level was reduced to 18.0% and 19.6% of control after 44 hr of treatment with 25 and 50 nM of rotenone, respectively, and thereafter the decreased level was sustained (Fig. 3, left) (Shamoto-Nagai et al., 2003). Also, The production of ROS-RNS increased 6 hr after the rotenone treatment, and the increase was about 1.5-fold of the basal value. With treatment with the higher (50 nM) concentration of rotenone, DCF production level was restored to the basal level after 48 hr, whereas, at the lower concentration (25 nM), DCF production increased again at 48 hr and then declined to the basal value after 90 hr (Fig. 3, right) (Shamoto-Nagai et al., 2003).
Fig. 3. Effect of rotenone on ATP level (left) and on ROS and RNS production (right) in SH-SY5Y cells. SH-SY5Y cells were treated with 25 nM (circles) or 50 nM (triangles) of rotenone. * indicates significant difference from control (P < .05) (from Shamoto-Nagai et al., 2003, Figs. 2, 3)
- Human neuroblastoma cell line (SK-N-MC) exposed to 5 nM rotenone chronically, for 4 weeks caused reduction in GSH by 44%, GSSG by 40%. These effects were not observed after two weeks of exposure. Total cellular GSH levels were reduced after 4 weeks of exposure by 50% (Sherer et al., 2002). Similarly, in the same study, 1-2 weeks of treatment did not alter protein carbonyl levels (oxidative protein damage) but exposure for 3-4 weeks caused a large increase in carbonyls in the insoluble fraction by approximately 223% of control. Systemic in vivo rotenone infusion (up to 5 weeks, 3.0 mg/kg/day) modestly elevated soluble protein carbonyls in the rat cortex by approximately 19%, in the striatum by 27% and the largest elevation occurred in the DA neurons of midbrain, around 41% (no effect in cerebellum or hippocampus) (Sherer et al., 2003).
The prolonged treatment with rotenone (3-4 weeks, not 1-2 weeks) caused also a marked increase in 8-oxo-dG immune-reactivity (i.e., oxidative DNA damage) and redistribution of cytochrome c (Sherer et al., 2002).
- The same group showed that exposure of SK-N-MC cells for 6-8 hr to low concentrations of rotenone (100 pM, 1 nM, 10 nM and 100 nM) produced a concentration-dependent decrease in ATP levels by 0, 2.5, 10, and 32.2 % respectively (Sherer et al., 2003).
- The oxidative stress (mitochondrial damage) induced by rotenone exposure was confirmed in ex-vivo studies using brain sections at the level of the substantia nigra that were treated with 50 nM rotenone over 1 week. A significant increase of protein carbonyls (indicative of oxidative damage to proteins; biomarkers of oxidative stress) was observed (~ 25%) when compared to the untreated slices. Exposure to 100 μM α-tocopherol, antioxidant (vitamin E) significantly protected the neurons from the oxidative damage induced by 50 nM rotenone over 1 week (~ 25%), as shown by lower protein carbonyl levels (~ 3%), with very similar effects observed with 20 nM rotenone over 2 weeks (Testa et al., 2005).
The same assays for mitochondrial dysfunction evaluation after exposure to rotenone, MPTP or other chemicals were used through a range of different studies (Sherer et al., 2003, Betarbet et al., 2000) and the role of CI inhibition in PD is discussed in many published reviews (Sanders and Greenamyre, 2013, Greenamyre et al., 2001, Schapira et al., 1990a and 1990b).
Summing up, it is well documented in human PD brain studies as well as in vivo and in vitro existing data that CI inhibition induces mitochondrial dysfunction as shown by measuring the decreased cellular respiration and induced oxidative damage to protein, lipids and nucleic acids, as well as compromised function of anitioxidant defense mechanisms (e.g. decreased levels of reduced glutathione). As discussed above, oxidative damage is largely reversed by antioxidants treatments. These data are largely semi quantitative only, as the full dose- and time response curves are available. They indicate that low levels of CI inhibition for long periods of time (4-5 weeks) mostly increase ROS production, having negative effects on DA neurons in SNpc, which seem to be affected more than other neuronal cell types in other brain structures (reviews e.g. by Sanders and Greenamyre, 2013; Greenamyre et al., 2001, Schapira et al., 1990a and 1990b etc.).
- Revision of AOP3 (Project: NP/EFSA/PREV/2024/02):
The quantitative understanding of the KERs was gained by modelling the KERs within the qAOP framework and methods that were developed in Tebby et al., (2022). Data and uncertainties are reported in "quantitative understanding" section of AOP 3 (cI inhibitor).
- Not endorsed

Response-response relationship:
- Revision of AOP3 (Project: NP/EFSA/PREV/2024/02):
An overview of these data across AOPs and KEs, summarising the percentage effect on each KE, is presented in the “Evidence assessment” section of AOP 3 (cI inhibitor).
- Not endorsed

Taxonomic applicability:
Mitochondrial CI in eukaryotes has highly conserved subunit composition based on protein databases (Cardol, 2011). The characterization of induced mitochondrial dysfunction phenotypes in zebrafish was studied in the presence of CI and CII inhibitors (Pinho et al., 2013). Exposure of Caenorhabditis elegans (C. elegans) to rotenone, reduced bioluminescence (an assay for mitochondrial dysfunction) after both relatively short (2 hr) and longer exposures (24 hr) to a range of concentrations. A sharp decline in bioluminescence (maximal inhibition) relative to controls occurred at the lowest rotenone concentration of 2.5 μM. This decline in bioluminescence was consistent with reduced cellular ATP (Lagido et al., 2015). The results obtained from C. elegans exposed to rotenone suggested that chronic exposure to low concentration (2 or 4 μM) caused mitochondrial damage through persistent suppression of mitochondrial biogenesis and mitochondrial gene expression leading to mitochondrial dysfunction that contributed to DA neuron degeneration (Zhou et al., 2013).
Drosophila melanogaster has been proven suitable to study signaling pathways implicated in the regulation of mitochondrial function and integrity, such as the PINK1/parkin pathway (controlling mitochondrial integrity and maintenance), DJ-1 and Omi/HtrA2 genes (associated with the regulation of mitochondrial functionality). Notably, PINK1, PARKIN, and DJ-1 genes are associated with recessive forms of PD (Guo, 2012). Drosophila flies lacking DJ-1 result to be viable, but show an increased sensitivity to oxidative stress induced upon rotenone or Paraquat (an herbicide inducer of CI-dependent ROS) feeding (Menzies et al. 2005; Meulener et al. 2005; Meulener et al. 2006). Moreover, it has been reported in Drosophila that inhibition of CI by mean of sublethal chronic exposure to rotenone (<750 μM) via the feeding medium caused a selective loss of DA neurons in all of the brain regions and locomotor impairments, while L-dopa (3,4-dihydroxy-L-phenylalanine) rescued the behavioral deficits (but not neuronal death) (Coulom and Birman, 2004). MPTP causes Parkinsonism in primates including humans. However, rodents (rats) are much less susceptible to MPTP+ but are fully susceptible to MPP+ (due to the differences in toxicokineticks). In all species, CI inhibition leads to mitochondrial dysfunction. Mitochondrial dysfunction is an universal event occurring in cells of any species (Farooqui and Farooqui, 2012).

References:
Alam ZI, et al. Oxidative DNA damage in the parkinsonian brain: an apparent selective increase in 8-hydroxyguanine levels in substantia nigra. J Neurochem. 1997; 69(3):1196–203.
Alimohammadi Mahshid, Birthe Meyburg, Anna-Katharina Ückert, Anna-Katharina Holzer,
Marcel Leist, 2023. EFSA Pilot Project on New Approach Methodologies (NAMs) for
Tebufenpyrad Risk Assessment. Part 2. Hazard characterisation and identification of the
Reference Point. EFSA supporting publication 2023:EN-7794. 56 pp.
doi:10.2903/sp.efsa.2023.EN-7794
Ambrosi G, Ghezzi C, Sepe S, Milanese C, Payan-Gomez C, Bombardieri CR, Armentero MT, Zangaglia R, Pacchetti C, Mastroberardino PG, Blandini F. Bioenergetic and proteolytic defects in fibroblasts from patients with sporadic Parkinson's disease. Biochim Biophys Acta. 2014 Sep;1842(9):1385-94.
Barrientos A, and Moraes CT. 1999. Titrating the Effects of Mitochondrial Complex I Impairment in the Cell Physiology. 274(23):16188–16197.
Bennekou, S. H., van der Stel, W., Carta, G., Eakins, J., Delp, J., Forsby, A., Kamp, H., Gardner, I., Zdradil, B., Pastor, M., Gomes, J. C., White, A., Steger-Hartmann, T., Danen, E. H. J., Leist, M., Walker, P., Jennings, P., & van de Water, B. (2020).ENV/JM/MONO(2020)23 Case study on the use of integrated approaches to testing and assessment for mitochondrial complex-iii-mediated neurotoxicity of azoxystrobin - read-across to other strobilurins: Series on testing and assessment no. 327. Organisation for Economic Co-operation and Development.
Betarbet R, Sherer TB, MacKenzie G, Garcia-Osuna M, Panov AV, Greenamyre JT. 2000. Chronic systemic pesticide exposure reproduces features of Parkinson's disease. Nat Neurosci. 3:1301-1306.
Bernardi P. Mitochondrial transport of cations: channels, exchangers, and permeability transition. Physiol Rev. 1999 Oct; 79(4):1127-55.
Braun RJ. 2012. Mitochondrion-mediated cell death: dissecting yeast apoptosis for a better understanding of neurodegeneration. Front Oncol 2:182.
Brown GC, and Borutaite V. 2004. Inhibition of mitochondrial respiratory complex I by nitric oxide, peroxynitrite and S-nitrosothiols, Biochimica et Biophysica Acta (BBA) – Bioenergetics 1658, 1–2.
Cardol P. 2011. Mitochondrial NADH:ubiquinone oxidoreductase (complex I) in eukaryotes: a highly conserved subunit composition highlighted by mining of protein databases.". Biochim Biophys Acta 1807 (11): 1390–7.
Chen Y, Zhang DQ, Liao Z, Wang B, Gong S, Wang C, Zhang MZ, Wang GH, Cai H, Liao FF, Xu JP 2015. Anti-oxidant polydatin (piceid) protects against substantia nigral motor degeneration in multiple rodent models of Parkinson's disease. Mol Neurodegener. 2;10(1):4.
Cheng B, Guo Y, Li C, Ji B, Pan Y, Chen J, Bai B. .Edaravone protected PC12 cells against MPP(+)-cytoxicity via inhibiting oxidative stress and up-regulating heme oxygenase-1 expression. J Neurol Sci. 2014 Aug 15;343(1-2):115-9.
Chiu CC, Yeh TH, Lai SC, Wu-Chou YH, Chen CH, Mochly-Rosen D, Huang YC, Chen YJ, Chen CL, Chang YM, Wang HL, Lu CS. 2015. Neuroprotective effects of aldehyde dehydrogenase 2 activation in rotenone-induced cellular and animal models of parkinsonism. Exp Neurol. 263:244-53.
Coulom H, Birman S. Chronic exposure to rotenone models sporadic Parkinson's disease in Drosophila melanogaster. J Neurosci. 2004 Dec 1;24(48):10993-8.
Correia SC, Santos RX, Perry G, Zhu X, Moreira PI, Smith MA. 2012. Mitochondrial importance in Alzheimer's, Huntington's and Parkinson's diseases. Adv Exp Med Biol 724:205221.
Cozzolino M, Ferri A, Valle C, Carri MT. 2013. Mitochondria and ALS: implications from novel genes and pathways. Mol Cell Neurosci 55:44–49.
Delp J, Cediel-Ulloa A, Suciu I, Kranaster P, van Vugt-Lussenburg BM, Munic Kos V, van der Stel W, Carta G, Bennekou SH, Jennings P, van de Water B, Forsby A, Leist M. Neurotoxicity and underlying cellular changes of 21 mitochondrial respiratory chain inhibitors. Arch Toxicol. 2021 Feb;95(2):591-615. doi: 10.1007/s00204-020-02970-5. Epub 2021 Jan 29. PMID: 33512557; PMCID: PMC7870626.
Delp J, Funke M, Rudolf F, Cediel A, Bennekou SH, van der Stel W, Carta G, Jennings P, Toma C, Gardner I, van de Water B, Forsby A, Leist M. Development of a neurotoxicity assay that is tuned to detect mitochondrial toxicants. Arch Toxicol. 2019 Jun;93(6):1585-1608. doi: 10.1007/s00204-019-02473-y. Epub 2019 Jun 12. PMID: 31190196.
Dexter DT, et al. Increased levels of lipid hydroperoxides in the parkinsonian substantia nigra: an HPLC and ESR study. Mov Disord. 1994; 9(1):92–7.
Dias V, Junn E. and Mouradian MM. 2013. “The role of oxidative stress in parkinson’s disease,” Journal of Parkinson’s Disease, 3(4)461–491.
EFSA Panel on Plant Protection Products and their residues (PPR); Ockleford C, Adriaanse P, Berny P, Brock T, Duquesne S, Grilli S, Hernandez-Jerez AF, Bennekou SH, Klein M, Kuhl T, Laskowski R, Machera K, Pelkonen O, Pieper S, Smith R, Stemmer M, Sundh I, Teodorovic I, Tiktak A, Topping CJ, Wolterink G, Angeli K, Fritsche E, Hernandez-Jerez AF, Leist M, Mantovani A, Menendez P, Pelkonen O, Price A, Viviani B, Chiusolo A, Ruffo F, Terron A, Bennekou SH. Investigation into experimental toxicological properties of plant protection products having a potential link to Parkinson's disease and childhood leukaemia. EFSA J. 2017 Mar 16;15(3):e04691. doi: 10.2903/j.efsa.2017.4691. PMID: 32625422; PMCID: PMC7233269.
Farooqui T. and Farooqui, AA. 2012. Oxidative stress in Vertebrates and Invertebrate: molecular aspects of cell signalling. Wiley-Blackwell, Chapter 27:377- 385
Feng J. Mictrotubule. A common target for parkin and Parkinson's disease toxins. Neuroscientist 2006, 12.469-76.
Filomeni G, Graziani I, de Zio D, Dini L, Centonze D., Rotilio G, Ciriolo MR. 2012. Neuroprotection of kaempferol by autophagy in models of rotenone-mediated acute toxicity: Possible implications for Parkinson’s disease. Neurobiol. Aging. 33:767–785.
Fujita KA, Ostaszewski M, Matsuoka Y, Ghosh S, Glaab E, Trefois C, Crespo I, Perumal TM, Jurkowski W, Antony PM, Diederich N, Buttini M, Kodama A, Satagopam VP,
Eifes S, Del Sol A, Schneider R, Kitano H, Balling R. 2014. Integrating pathways of Parkinson's disease in a molecular interaction map. Mol Neurobiol.49(1):88-102.
Graier WF, Frieden M, Malli R. 2007. Mitochondria and Ca2+ signaling: old guests, new functions. Pflugers Arch 455:375–396.
Greenamyre JT, Sherer TB, Betarbet R, and Panov AV. 2001. Critical Review Complex I and Parkinson’s Disease. Life. 52:135–141.
Guo M. Drosophila as a model to study mitochondrial dysfunction in Parkinson's disease. Cold Spring Harb Perspect Med. 2012 Nov 1;2(11). pii: a009944. Halliwell, BaG; JMC. Free Radicals in Biology and Medicine. 4. Oxford University Press; 2007.
Hartman P, Ponder R, Lo HH, Ishii N. Mitochondrial oxidative stress can lead to nuclear hypermutability. Mech Ageing Dev. 2004 Jun;125(6):417-20.
Hensley, K., Pye, Q. N., Maidt, M. L., Stewart, C. A., Robinson, K. A., Jaffrey, F., and Floyd, R. A. (1998) Interaction of alpha-phenyl -N-tert-butyl nitrone and alternative electron acceptor s with complex I indicates a substrate reduction site upstream from the rotenone binding site. J. Neurochem. 71, 2549–2557.
Höglinger GU, Carrard G, Michel PP, Medja F, Lombès A, Ruberg M, Friguet B, Hirsch EC. 2003. Dysfunction of mitochondrial complex I and the proteasome: interactions between two biochemical deficits in a cellular model of Parkinson’s disease. J. Neurochem. 86, 1297–1307.
Jenner P, Dexter DT, Sian J, Schapira AH, Marsden CD. Oxidative stress as a cause of nigral cell death in Parkinson's disease and incidental Lewy body disease. The Royal Kings and Queens Parkinson's Disease Research Group. Ann Neurol. 1992;32 Suppl:S82-7
Lagido C., McLaggan D., and Glover L.A.. A . Screenable In Vivo Assay for Mitochondrial Modulators Using Transgenic Bioluminescent Caenorhabditis elegans. J Vis Exp. 2015; (104): 53083.
Lee DH, Kim CS, Lee YJ. Astaxanthin protects against MPTP/MPP+-induced mitochondrial dysfunction and ROS production in vivo and in vitro. Food Chem Toxicol. 2011 Jan;49(1):271-80.
Liu W, Kong S, Xie Q, Su J, Li W, Guo H, Li S, Feng X, Su Z, Xu Y, Lai X. Protective effects of apigenin against 1-methyl-4-phenylpyridinium ion induced neurotoxicity in PC12 cells. Int J Mol Med. 2015, 35(3):739-46.
Mann VM, Cooper JM, Krige D, Daniel SE, Schapira AH, Marsden CD. 1992. Brain, skeletal muscle and platelet homogenate mitochondrial function in Parkinson's disease. Brain. 115 ( Pt 2):333-42.
Martin LJ. 2011. Mitochondrial pathobiology in ALS. J Bioenerg Biomembr 43:569–579.
Mecocci P, et al. Oxidative damage to mitochondrial DNA shows marked age-dependent increases in human brain. Ann Neurol. 1993; 34(4):609–16.
Menzies FM, Yenisetti SC, Min KT. 2005. Roles of Drosophila DJ-1 in survival of dopaminergic neurons and oxidative stress. Curr Biol 15: 1578–1582.
Meulener M, Whitworth AJ, Armstrong-Gold CE, Rizzu P, Heutink P, Wes PD, Pallanck LJ, Bonini NM. 2005. Drosophila DJ-1 mutants are selectively sensitive to environmental toxins associated with Parkinson's disease. Curr Biol 15: 1572–1577.
Meulener MC, Xu K, Thomson L, Ischiropoulos H, Bonini NM. 2006. Mutational analysis of DJ-1 in Drosophila implicates functional inactivation by oxidative damage and aging. Proc Natl Acad Sci 103: 12517–12522.
Mizuno Y, Ohta S, Tanaka M, Takamiya S, Suzuki K, Sato T, Oya H, Ozawa T, Kagawa Y. 1989. Deficiencies in complex I subunits of the respiratory chain in Parkinson's disease. Biochem Biophys Res Commun. 163(3):1450-5
Nataraj J, Manivasagam T, Justin Thenmozhi A, Essa MM 2015. Lutein protects dopaminergic neurons against MPTP-induced apoptotic death and motor dysfunction by ameliorating mitochondrial disruption and oxidative stress. Nutr Neurosci. 2015 Mar 2. [Epub ahead of print].
Navarro A, et al. Human brain cortex: mitochondrial oxidative damage and adaptive response in Parkinson disease and in dementia with Lewy bodies. Free Radic Biol Med. 2009; 46(12):1574–80.
Ojha S, Javed H, Azimullah S, Abul Khair SB, Haque ME Neuroprotective potential of ferulic acid in the rotenone model of Parkinson's disease. Drug Des Devel Ther. 2015 Oct 7;9:5499-510.
Parker WD Jr, Boyson SJ, Parks JK. 1989. Abnormalities of the electron transport chain in idiopathic Parkinson's disease. Ann Neurol.26(6):719-23.
Piert M, Koeppe RA, Giordani B, Minoshima S, Kuhl DE. Determination of regional rate constants from dynamic FDG-PET studies in Parkinson's disease. J Nucl Med. 1996 Jul;37(7):1115-22.
Pinho BR, Santos MM, Fonseca-Silva A, Valentão P, Andrade PB, Oliveira JM. How mitochondrial dysfunction affects zebrafish development and cardiovascular function: an in vivo model for testing mitochondria-targeted drugs. Br J Pharmacol. 2013 Jul;169(5):1072-90.
Rango M, Bonifati C, and Bresolin N. 2006. Parkinson’s disease and brain mitochondrial dysfunction: a functional phosphorus magnetic resonance spectroscopy study.Journal of Cerebral Blood Flow & Metabolism. 26(2)283–290.
Ren Y. et al., 2005. Selectivwe vulnerabity of dopaminergic neurons to microtubule depolymerisation. J. Bio. Chem. 280:434105-12.
Ramsay RR, Singer TP. 1992. Relation of superoxide generation and lipid peroxidation to the inhibition of NADH-Q oxidoreductase by rotenone, piericidin A, and MPP+. Biochem Biophys Res Commun. 189(1):47-52.
Sanders LH, and Greenamyre JT. 2013. Oxidative damage to macromolecules in human Parkinson disease and the rotenone model. Free Radic Biol Med.62:111-20.
Sanders LH, McCoy J, Hu X, Mastroberardino PG, Dickinson BC, Chang CJ, Chu CT, Van Houten B, Greenamyre JT. 2014. Mitochondrial DNA damage: molecular marker of vulnerable nigral neurons in Parkinson's disease. Neurobiol Dis. 70:214-23.
Saravanan KS, Sindhu KM, Senthilkumar KS, Mohanakumar KP. 2006. L-deprenyl protects against rotenone-induced, oxidative stress-mediated dopaminergic neurodegeneration in rats. Neurochem Int.49(1):28-40.
Schapira AH, Cooper JM, Dexter D, Jenner P, Clark JB, and Marsden CD. 1989. Mitochondrial complex I deficiency in Parkinson’s disease. Lancet. 1,1269.
Schapira AH, Cooper JM, Dexter D, Clark JB, Jenner P, Marsden CD. 1990a. Mitochondrial complex I deficiency in Parkinson's disease. J Neurochem. 54(3):823-7.
Schapira AH, Mann VM, Cooper JM, Dexter D, Daniel SE, Jenner P, Clark JB, Marsden CD. 1990b. Anatomic and disease specificity of NADH CoQ1 reductase (complex I) deficiency in Parkinson's disease. J Neurochem. 55(6):2142-5.
Schapira AH. 1994. Evidence for mitochondrial dysfunction in Parkinson's disease--a critical appraisal. Mov Disord. 9(2):125-38.
Shamoto-Nagai M, Maruyama W, Kato Y, Isobe K, Tanaka M, Naoi M, Osawa T. 2003. An inhibitor of mitochondrial complex I, rotenone, inactivates proteasome by oxidative modification and induces aggregation of oxidized proteins in SH-SY5Y cells. J Neurosci Res. 74:589–97.
Sherer TB, Betarbet R, Stout AK, Lund S, Baptista M, Panov AV, Cookson MR, Greenamyre JT. 2002. An in vitro model of Parkinson's disease: linking mitochondrial impairment to altered alpha-synuclein metabolism and oxidative damage. J Neurosci. 22(16):7006-15.
Sherer TB, Betarbet R, Testa CM, Seo BB, Richardson JR, Kim JH, et al. 2003. Mechanism of toxicity in rotenone models of Parkinson’s disease. J Neurosci. 23:10756–64.
Singer TP, Ramsay RR.The reaction sites of rotenone and ubiquinone with mitochondrial NADH dehydrogenase. Biochim Biophys Acta. 1994 Aug 30;1187(2):198-202.
Takeshige K 1994. Superoxide formation and lipid peroxidation by the mitochondrial electron-transfer chain. Rinsho Shinkeigaku. 34(12):1269-71.
Tebby C, Gao W, Delp J, Carta G, van der Stel W, Leist M, Jennings P, van de Water B, Bois FY. A quantitative AOP of mitochondrial toxicity based on data from three cell lines. Toxicol In Vitro. 2022 Jun;81:105345. doi: 10.1016/j.tiv.2022.105345. Epub 2022 Mar 10. PMID: 35278637.
Testa CM, Sherer TB, Greenamyre JT. Rotenone induces oxidative stress and dopaminergic neuron damage in organotypic substantia nigra cultures. Brain Res Mol Brain Res. 2005; 134(1):109–18.
Thomas B, Banerjee R, Starkova NN, Zhang SF, Calingasan NY, Yang L, Wille E, Lorenzo BJ, Ho DJ, Beal MF, Starkov A. Mitochondrial permeability transition pore component cyclophilin D distinguishes nigrostriatal dopaminergic death paradigms in the MPTP mouse model of Parkinson's disease. Antioxid Redox Signal. 2012 May 1;16(9):855-68.
Tseng YT, Chang FR, Lo YC2. 2014. The Chinese herbal formula Liuwei dihuang protects dopaminergic neurons against Parkinson's toxin through enhancing antioxidative defense and preventing apoptotic death. Phytomedicine. 21(5):724-33.
van der Stel W, Carta G, Eakins J, Darici S, Delp J, Forsby A, Bennekou SH, Gardner I, Leist M, Danen EHJ, Walker P, van de Water B, Jennings P. Correction to: Multiparametric assessment of mitochondrial respiratory inhibition in HepG2 and RPTEC/TERT1 cells using a panel of mitochondrial targeting agrochemicals. Arch Toxicol. 2020 Aug;94(8):2731-2732. doi: 10.1007/s00204-020-02849-5. Erratum for: Arch Toxicol. 2020 Aug;94(8):2707-2729. doi: 10.1007/s00204-020-02792-5. PMID: 32720191; PMCID: PMC7645484.
van der Stel, Wanda; Bennekou, Susanne Hougaard; Carta, Giada; Eakins, Julie; Delp, Johannes; Forsby, Anna; Kamp, Hennicke; Gardner, Ian; Zdradil, Barbara; Pastor, Manual (2020) ENV/JM/MONO(2020)22 CASE STUDY ON THE USE OF INTEGRATED APPROACHES TO TESTING AND ASSESSMENT FOR IDENTIFICATION AND CHARACTERISATION OF PARKINSONIAN HAZARD LIABILITY OF DEGUELIN BY AN AOP-BASED TESTING AND READ ACROSS APPROACH Series on Testing and Assessment No. 326
van der Stel W, Yang H, Vrijenhoek NG, Schimming JP, Callegaro G, Carta G, Darici S, Delp J, Forsby A, White A, le Dévédec S, Leist M, Jennings P, Beltman JB, van de Water B, Danen EHJ. Mapping the cellular response to electron transport chain inhibitors reveals selective signaling networks triggered by mitochondrial perturbation. Arch Toxicol. 2022 Jan;96(1):259-285. doi: 10.1007/s00204-021-03160-7. Epub 2021 Oct 13. PMID: 34642769; PMCID: PMC8748354.
Wang S, He H, Chen L, Zhang W, Zhang X, Chen J. Protective effects of salidroside in the MPTP/MPP(+)-induced model of Parkinson's disease through ROS-NO-related mitochondrion pathway. Mol Neurobiol. 2015, 51(2):718-28.
Wang H, Liu J, Gao G, Wu X, Wang X, Yang H. Protection effect of piperine and piperlonguminine from Piper longum L. alkaloids against rotenone-induced neuronal injury. Brain Res. 2015 Jul 29. pii: S0006-8993(15)00558-2. doi: 10.1016/j.brainres.2015.07.029. [Epub ahead of print].
Wu RM, Mohanakumar KP, Murphy DL, Chiueh CC. 1994. Antioxidant mechanism and protection of nigral neurons against MPP+ toxicity by deprenyl (selegiline). Ann N Y Acad Sci. 17;738:214-21.
Zhou S, Wang Z, Klaunig JE. Caenorhabditis elegans neuron degeneration and mitochondrial suppression caused by selected environmental chemicals. Int J Biochem Mol Biol. 2013 Dec 15;4(4):191-200. eCollection 2013.
Zhu J, and Chu CTT. 2010. Mitochondrial dysfunction in Parkinson’s disease. Journal of Alzheimer’s Disease, 20(2):S325–S334.